A mathematical model

Component x
  values: r1 = 0.15 first order rate constant, r2 = 0.12 first order rate constant, c1 = 0.1 first order rate constant
  d(x)/dtime = z * (r1 * y + -r2 * x + c1)
Component y
  values: r3 = 0.05 first order rate constant, r4 = 0.03 first order rate constant, c2 = 0.1 first order rate constant, c3 = 0.005 first order rate constant
  d(y)/dtime = epsilon * (r3 / z + -r4 * x + c2)
Component z
  values: r5 = 0.09 first order rate constant, r6 = 0.1 first order rate constant, r7 = 0.05 first order rate constant, z_ = 9850, y_ = 1.08, delta = 0.01 first order rate constant
  d(z)/dtime = epsilon * delta * (r5 * (y - y_) * (z - z_) + r6 * z * (z - z_) - r7 * z)
Component u
  values: omega = 0.05
  d(u)/dtime = -omega * v
  d(v)/dtime = -omega * u
Component model_constants
  values: epsilon = 0.1 first order rate constant

This is Modelling insulin kinetics in response to oral glucose administration (CellML model).

Publication: PMID 11226623

The secretion of insulin, and its biological effectiveness in reducing blood glucose levels, is mainly dependent on the number and functional efficiency of the pancreatic beta-cells, and also the degree of peripheral insulin resistance. Diabetes can arise from either a deficiency in insulin secretion or from a resistance to insulin. Several mathematical models have been proposed to try and describe the relationships between the plasma concentrations of glucose and insulin. However, these models are often too complex for the available clinical data; which is usually based on glucose alone and is only for a relatively short time period. The current model described here in CellML is based on the published model of Lenbury et al. (2001) and involves just four variables:
Plasma insulin concentration;
Plasma glucose concentration;
Pancreatic beta-cell density; and
A term to define gastrointestinal glucose absorption.
model diagram Schematic diagram of the pancreatic beta-cells. Glucose is taken up and produced in response to insulin secretion and clearance. Beta-cell formation and loss represent the rates at which beta-cells replicate and die.
The complete original paper reference is cited below:
Modeling insulin kinetics: responses to a single oral glucose administration or ambulatory-fed conditions., Yongwimon Lenbury, Sitipong Ruktamatakul, and Somkid Amornsamarnkul, 2001, Mathematical Biosciences , 59, 15-25. (Full text (HTML) and PDF versions of the article are available on the BioSystems website.) PubMed ID: 11226623